2,6-Dihydroxypseudooxynicotine <=> 2,6-Dihydroxy-N-methylmyosmine + H2O
KEGG reaction R07947

Equation
2,6-Dihydroxypseudooxynicotine <=> 2,6-Dihydroxy-N-methylmyosmine + H2O

Compounds
  H2O (C00001, H2O)
  2,6-Dihydroxypseudooxynicotine (C15986, C10H14N2O3)
  2,6-Dihydroxy-N-methylmyosmine (C16151, C10H12N2O2)

Substrate-product pairs
  2,6-Dihydroxypseudooxynicotine / 2,6-Dihydroxy-N-methylmyosmine (RC02086)

Pathways
  Nicotinate and nicotinamide metabolism (map00760)
  Microbial metabolism in diverse environments (map01120)

Comment
  spontaneous
